EC 2.5.1.141: heme o synthase (BRENDA)
Synonyms: caaE, Cox10, coxD, CtaB, cyoE, CyoE protein, heme A:farnesyltransferase, heme B farnesyltransferase, heme o synthase, HOS, JW0418, protoheme IX farnesyltransferase
KEGG pathways: Biosynthesis of secondary metabolites; Porphyrin metabolism
MetaCyc pathways: heme a biosynthesis

Protein in Escherichia coli: cyoE (P0AEA5) [Saiki 1993a, Saiki 1993b, Saiki 1993c]
Natural substrates and products in Escherichia coli: protoheme IX + (2E,6E)-farnesyl diphosphate + H2O -> heme o + diphosphate [Saiki 1993a, Saiki 1993b]
Substrates and products in Escherichia coli: protoheme IX + (2E,6E)-farnesyl diphosphate + H2O -> heme o + diphosphate (overexpression of the cyoE gene in a cyo operon deletion strain results in a conversion of protoheme IX to heme 0) [Saiki 1993a]; protoheme IX + (2E,6E)-farnesyl diphosphate + H2O -> heme o + diphosphate (the CyoE-overproduced membranes efficiently catalyze a conversion of exogenous ferrous protoheme and farnesyl diphosphate to heme in the presence of divalent cations such as Mg2+ or Ca2+. The CyoE protein in vitro catalyzes a direct transfer of the farnesyl moiety from a farnesyl diphosphate-Mg2+ complex to position 2 of the vinyl group at pyrrole ring D of ferrous protoheme M, possibly by a one-step reaction) [Saiki 1993b]; protoheme IX + (2E,6E)-farnesyl diphosphate + H2O -> heme o + diphosphate [Saiki 1993c]
Metals and ions in Escherichia coli: Ca2+ (the CyoE-overproduced membranes efficiently catalyze a conversion of exogenous ferrous protohemMe and farnesyl diphosphate to heme i n the presence of divalent cations such as Mg2+ or Ca2+) [Saiki 1993b]; Mg2+ (the CyoE-overproduced membranes efficiently catalyze a conversion of exogenous ferrous protohemMe and farnesyl diphosphate to heme i n the presence of divalent cations such as Mg2+ or Ca2+) [Saiki 1993b]
Activators (+) in Escherichia coli: Dithionite (presence of reducing agents is essential, and dithionite is most effective among reagents tested) [Saiki 1993b]
Localisation in Escherichia coli: cytoplasmic membrane [Saiki 1993b]
Variants in Escherichia coli: C110A (catalytically active mutant enzyme) [Saiki 1993c]; C54A (catalytically active mutant enzyme) [Saiki 1993c]; D187A (nonfunctional enzyme) [Saiki 1993c]; D256A (nonfunctional enzyme) [Saiki 1993c]; D257A (nonfunctional enzyme) [Saiki 1993c]; D282A (nonfunctional enzyme) [Saiki 1993c]; D287A (catalytically active mutant enzyme) [Saiki 1993c]; D61A (nonfunctional enzyme) [Saiki 1993c]; D63A (nonfunctional enzyme) [Saiki 1993c]; D65A (nonfunctional enzyme) [Saiki 1993c]; F265A (catalytically active mutant enzyme) [Saiki 1993c]; G139A (catalytically active mutant enzyme) [Saiki 1993c]; G143A (nonfunctional enzyme) [Saiki 1993c]; G150A (catalytically active mutant enzyme) [Saiki 1993c]; G79A (catalytically active mutant enzyme) [Saiki 1993c]; H131A (catalytically active mutant enzyme) [Saiki 1993c]; H176A (nonfunctional enzyme) [Saiki 1993c]; H207A (catalytically active mutant enzyme) [Saiki 1993c]; K11A (nonfunctional enzyme) [Saiki 1993c]; K129A (nonfunctional enzyme) [Saiki 1993c]; K200A (catalytically active mutant enzyme) [Saiki 1993c]; K206A (nonfunctional enzyme) [Saiki 1993c]; L101A (catalytically active mutant enzyme) [Saiki 1993c]; L232A (catalytically active mutant enzyme) [Saiki 1993c]; L48A (catalytically active mutant enzyme) [Saiki 1993c]; M68A (catalytically active mutant enzyme) [Saiki 1993c]; N57A (nonfunctional enzyme) [Saiki 1993c]; P146A (nonfunctional enzyme) [Saiki 1993c]; P147A (catalytically active mutant enzyme) [Saiki 1993c]; P175A (nonfunctional enzyme) [Saiki 1993c]; R130A (catalytically active mutant enzyme) [Saiki 1993c]; R70A (nonfunctional enzyme) [Saiki 1993c]; R74A (nonfunctional enzyme) [Saiki 1993c]; S268A (nonfunctional enzyme) [Saiki 1993c]; T71A (catalytically active mutant enzyme) [Saiki 1993c]; W172A (nonfunctional enzyme) [Saiki 1993c]; Y120A (nonfunctional enzyme) [Saiki 1993c]; Y124A (nonfunctional enzyme) [Saiki 1993c]; Y1511A (nonfunctional enzyme) [Saiki 1993c]; Y188A (nonfunctional enzyme) [Saiki 1993c]
Subunits in Escherichia coli: x * 26000, SDS-PAGE [Saiki 1993b]; x * 28000, urea-SDS-PAGE [Saiki 1993b]
Molecular weight in Escherichia coli: 26000 Da (x * 26000, SDS-PAGE) [Saiki 1993b]; 28000 Da (x * 28000, urea-SDS-PAGE) [Saiki 1993b]
Names used in Escherichia coli: cyoE [Saiki 1993a, Saiki 1993b]; heme B farnesyltransferase [Saiki 1993b]; heme o synthase [Saiki 1993b]; JW0418 (locus name) [Saiki 1993b]; CyoE protein [Saiki 1993c]

Protein in Homo sapiens: COX10 (Q12887) [Murakami 1997, Valnot 2000, Glerum 1994]
Natural substrates and products in Homo sapiens: protoheme IX + (2E,6E)-farnesyl diphosphate + H2O -> heme o + diphosphate (the enzyme catalyzes the first step in the conversion of protoheme to the heme A prosthetic groups of the cytochrome c oxidase) [Valnot 2000]
Substrates and products in Homo sapiens: protoheme IX + (2E,6E)-farnesyl diphosphate + H2O -> heme o + diphosphate [Valnot 2000]
Function in Homo sapiens: physiological function (the enzyme catalyzes the first step in the conversion of protoheme to the heme A prosthetic groups of the cytochrome c oxidase) [Valnot 2000]
Source tissue in Homo sapiens: brain (the gene is expressed in multiple tissues with highest expression observed in the heart, skeletal muscle, and testis) [Murakami 1997]; colon (the gene is expressed in multiple tissues with highest expression observed in the heart, skeletal muscle, and testis) [Murakami 1997]; heart (the gene is expressed in multiple tissues with highest expression observed in the heart, skeletal muscle, and testis) [Murakami 1997]; kidney (the gene is expressed in multiple tissues with highest expression observed in the heart, skeletal muscle, and testis) [Murakami 1997]; leukocyte (the gene is expressed in multiple tissues with highest expression observed in the heart, skeletal muscle, and testis) [Murakami 1997]; liver (the gene is expressed in multiple tissues with highest expression observed in the heart, skeletal muscle, and testis) [Murakami 1997]; lung (the gene is expressed in multiple tissues with highest expression observed in the heart, skeletal muscle, and testis) [Murakami 1997]; ovary (the gene is expressed in multiple tissues with highest expression observed in the heart, skeletal muscle, and testis) [Murakami 1997]; pancreas (the gene is expressed in multiple tissues with highest expression observed in the heart, skeletal muscle, and testis) [Murakami 1997]; placenta (the gene is expressed in multiple tissues with highest expression observed in the heart, skeletal muscle, and testis) [Murakami 1997]; prostate (the gene is expressed in multiple tissues with highest expression observed in the heart, skeletal muscle, and testis) [Murakami 1997]; skeletal muscle (the gene is expressed in multiple tissues with highest expression observed in the heart, skeletal muscle, and testis) [Murakami 1997]; small intestine (the gene is expressed in multiple tissues with highest expression observed in the heart, skeletal muscle, and testis) [Murakami 1997]; spleen (the gene is expressed in multiple tissues with highest expression observed in the heart, skeletal muscle, and testis) [Murakami 1997]; testis (the gene is expressed in multiple tissues with highest expression observed in the heart, skeletal muscle, and testis) [Murakami 1997]; thymus (the gene is expressed in multiple tissues with highest expression observed in the heart, skeletal muscle, and testis) [Murakami 1997]
Variants in Homo sapiens: N204K (mutation causing COX-deficiency, disease-causing mutation, the mutant gene is not able to complement the yeast cox10 null strain when expressed in low copy) [Valnot 2000]
Cloning in Homo sapiens: the human COX10 homolog does not complement the mutation of a yeast cox10 null mutant as efficiently as the yeast COX10 protein [Glerum 1994]
Names used in Homo sapiens: Cox10 [Murakami 1997, Valnot 2000, Glerum 1994]; heme A:farnesyltransferase [Murakami 1997, Valnot 2000, Glerum 1994]

Protein in Saccharomyces cerevisiae: COX10 (P21592) [Wang 2009, Khalimonchuk 2012]
Natural substrates and products in Saccharomyces cerevisiae: protoheme IX + (2E,6E)-farnesyl diphosphate + H2O -> heme o + diphosphate (essential enzyme for heme A formation. The synthesis of the heme a cofactor used in cytochrome c oxidase is dependent on the sequential action of heme o synthase and heme a synthase) [Khalimonchuk 2012]
Substrates and products in Saccharomyces cerevisiae: protoheme IX + (2E,6E)-farnesyl diphosphate + H2O -> heme o + diphosphate [Khalimonchuk 2012]
Activators (+) in Saccharomyces cerevisiae: Cox10 is not affected by the presence/absence of its physiological partner, Cox15 [Wang 2009]
Function in Saccharomyces cerevisiae: physiological function (the assembly and activity of cytochrome c oxidase is dependent on the availability of heme A, one of its essential cofactors. In eukaryotes, two inner mitochondrial membrane proteins, heme O synthase (Cox10) and heme A synthase (Cox15), are required for heme A biosynthesis. The two physiological partners do not share the same regulatory mechanism. The stoichiometry between Cox15 and Cox10 is 8:1, not 1:1 as it has generally been assumed) [Wang 2009]; metabolism (the synthesis of the heme a cofactor used in cytochrome c oxidase is dependent on the sequential action of heme o synthase and heme a synthase) [Khalimonchuk 2012]
Expression in Saccharomyces cerevisiae: COX10 is regulated neither by intracellular heme B levels nor by Hap1 [Wang 2009]
Localisation in Saccharomyces cerevisiae: mitochondrial membrane (inner) [Wang 2009]
Variants in Saccharomyces cerevisiae: 188K/P217L (mutation is introduced into yeast COX10 and tested in cox10DELTA cells. The double T188K/P217L mutant is unable to support respiratory growth, and cytochrome c oxidase activity in the mutant cells is markedly attenuated. Unstable mutant enzyme) [Khalimonchuk 2012]; E328G (mutation is introduced into yeast COX10 and tested in cox10DELTA cells. The E328G Cox10 mutant supports respiratory growth and contributes to appreciable cytochrome c oxidase activity) [Khalimonchuk 2012]; E328V (mutation is introduced into yeast COX10 and tested in cox10DELTA cells. Cells containing the E328V Cox10 are impaired in respiration and cytochrome c oxidase activity) [Khalimonchuk 2012]; P217L (mutation is introduced into yeast COX10 and tested in cox10DELTA cells. The P217L Cox10 variant supports glycerol/lactate growth, but cytochrome c oxidase activity is slightly impaired) [Khalimonchuk 2012]; T188K (mutation is introduced into yeast COX10 and tested in cox10DELTA cells. Cells harboring T188K Cox10 are partially compromised in respiratory growth. Mutant enzyme is unstable) [Khalimonchuk 2012]; T188K/N196K (the double mutant exhibits no enhanced protein stability, and the cells are more compromised in glycerol/lactate growth and cytochrome c oxidase activity, compared with the single T188K mutant) [Khalimonchuk 2012]
Subunits in Saccharomyces cerevisiae: oligomer (the active state of Cox10 appears to be a homo-oligomeric complex, and formation of this complex is dependent on the newly synthesized CcO subunit Cox1 and the presence of an early Cox1 assembly intermediate. Cox10 multimerization is triggered by progression of Cox1 from the early assembly intermediate to downstream intermediates. The CcO assembly factor Coa2 appears important in coupling the presence of newly synthesized Cox1 to Cox10 oligomerization) [Khalimonchuk 2012]
Stability in Saccharomyces cerevisiae: the stability of Cox10 is not decreased in the absence of cytochrome c oxidase [Wang 2009]
Names used in Saccharomyces cerevisiae: Cox10 [Wang 2009, Khalimonchuk 2012]; heme o synthase [Wang 2009, Khalimonchuk 2012]

Protein in Bacillus subtilis: ctaB2 (P24009) [Brown 2004]; studied in [Mogi T. 2009, Svensson 1993]
Natural substrates and products in Bacillus subtilis: (2E,6E)-farnesyl diphosphate + protoheme IX + H2O -> diphosphate + ferroheme o [Svensson 1993]
Function in Bacillus subtilis: metabolism (the enzyme plays a role in heme A and heme O synthesis and seems to be required for both cytochrome a and cytochrome o synthesis) [Svensson 1993]
Localisation in Bacillus subtilis: cytoplasmic membrane [Mogi T. 2009]
Subunits in Bacillus subtilis: heme O synthase and heme A synthase interact and may form a physiologically relevant complex in vivo [Brown 2004]; x * 33800, calculated from sequence [Mogi T. 2009]; x * 34000, SDS-PAGE [Svensson 1993]
Molecular weight in Bacillus subtilis: 33800 Da (x * 33800, calculated from sequence) [Mogi T. 2009]
Cloning in Bacillus subtilis: expressed of 6 * His epitope-tagged enzyme in Escherichia coli [Brown 2004]; overexpression of His7-tagged enzymee in Escherichia. coli [Mogi T. 2009]; expressed in Escherichia coli JM109 cells [Svensson 1993]
Names used in Bacillus subtilis: CtaB [Brown 2004, Mogi T. 2009, Svensson 1993]; heme o synthase [Brown 2004, Mogi T. 2009]; HOS [Brown 2004]

Protein in Bacillus sp. PS3: studied in [Saiki 1994]
Natural substrates and products in Bacillus sp. PS3: (2E,6E)-farnesyl diphosphate + protoheme IX + H2O -> diphosphate + ferroheme o [Saiki 1994]
Subunits in Bacillus sp. PS3: x * 25000, SDS-PAGE [Saiki 1994]; x * 32300, calculated from amino acid sequence [Saiki 1994]
Temperature optimum in Bacillus sp. PS3: 60 °C [Saiki 1994]
Temperature range in Bacillus sp. PS3: 37-70 °C (the enzyme retains its activity at 70°C at a level comparable to that at 37°C) [Saiki 1994]
Cloning in Bacillus sp. PS3: expressed in Escherichia coli strain ST4676 [Saiki 1994]
Names used in Bacillus sp. PS3: caaE [Saiki 1994]; heme o synthase [Saiki 1994]

Protein in Cereibacter sphaeroides: ctaB (Q3J5F9) [Brown 2004]
Subunits in Cereibacter sphaeroides: heme O synthase and heme A synthase interact and may form a physiologically relevant complex in vivo [Brown 2004]
Cloning in Cereibacter sphaeroides: expressed of 6 * His epitope-tagged enzyme in Escherichia coli [Brown 2004]
Names used in Cereibacter sphaeroides: CtaB [Brown 2004]; heme o synthase [Brown 2004]; HOS [Brown 2004]

Protein in Staphylococcus aureus: studied in [Stevens 2017]
Natural substrates and products in Staphylococcus aureus: (2E,6E)-farnesyl diphosphate + protoheme IX + H2O -> diphosphate + ferroheme o [Stevens 2017]
Function in Staphylococcus aureus: malfunction (without this enzyme, Staphylococcus aureus is repressed in its ability to secrete cytolytic toxins) [Stevens 2017]; metabolism (the enzyme is essential for processing heme into the electron transport chain for use as an electron acceptor) [Stevens 2017]
Names used in Staphylococcus aureus: cyoE [Stevens 2017]; protoheme IX farnesyltransferase [Stevens 2017]

Protein in Synechocystis sp. PCC 6803: Q55207 [Malakhov 1996]
Natural substrates and products in Synechocystis sp. PCC 6803: (2E,6E)-farnesyl diphosphate + protoheme IX + H2O -> diphosphate + ferroheme o [Malakhov 1996]
Subunits in Synechocystis sp. PCC 6803: x * 34804, calculated from amino acid sequence [Malakhov 1996]
Names used in Synechocystis sp. PCC 6803: coxD [Malakhov 1996]; heme o synthase [Malakhov 1996]

Protein in Saccharomyces cerevisiae ATCC 204508: COX10 (P21592) [Wang 2009, Khalimonchuk 2012]
Natural substrates and products in Saccharomyces cerevisiae ATCC 204508: protoheme IX + (2E,6E)-farnesyl diphosphate + H2O -> heme o + diphosphate (essential enzyme for heme A formation. The synthesis of the heme a cofactor used in cytochrome c oxidase is dependent on the sequential action of heme o synthase and heme a synthase) [Khalimonchuk 2012]
Substrates and products in Saccharomyces cerevisiae ATCC 204508: protoheme IX + (2E,6E)-farnesyl diphosphate + H2O -> heme o + diphosphate [Khalimonchuk 2012]

Protein in Staphylococcus aureus JE2: studied in [Stevens 2017]
Natural substrates and products in Staphylococcus aureus JE2: (2E,6E)-farnesyl diphosphate + protoheme IX + H2O -> diphosphate + ferroheme o [Stevens 2017]

Protein in Bacillus subtilis 168: ctaB2 (P24009) [Brown 2004]

Protein in Cereibacter sphaeroides DSM 158: ctaB (Q3J5F9) [Brown 2004]

References:
[Saiki 1993a] Saiki, K.; Mogi, T.; Anraku, Y. Heme O biosynthesis in Escherichia coli: the cyoE gene in the cytochrome bo operon encodes a protoheme IX farnesyltransferase (1993), Biochem. Biophys. Res. Commun., 189, 1491-1497.
[Brown 2004] Brown, B.M.; Wang, Z.; Brown, K.R.; Cricco, J.A.; Hegg, E.L. Heme O synthase and heme A synthase from Bacillus subtilis and Rhodobacter sphaeroides interact in Escherichia coli (2004), Biochemistry, 43, 13541-13548.
[Murakami 1997] Murakami, T.; Reiter, L.T.; Lupski, J.R. Genomic structure and expression of the human heme A:farnesyltransferase (COX10) gene (1997), Genomics, 42, 161-164.
[Valnot 2000] Valnot, I.; von Kleist-Retzow, J.C.; Barrientos, A.; Gorbatyuk, M.; Taanman, J.W.; Mehaye, B.; Rustin, P.; Tzagoloff, A.; Munnich, A.; R๖tig, A. A mutation in the human heme A:farnesyltransferase gene (COX10) causes cytochrome c oxidase deficiency (2000), Hum. Mol. Genet., 9, 1245-1249.
[Mogi T. 2009] Mogi T. Over-expression and characterization of Bacillus subtilis heme O synthase (2009), J. Biochem., 145, 669-675.
[Saiki 1993b] Saiki, K.; Mogi, T.; Ogura, K.; Anraku, Y. In vitro heme O synthesis by the cyoE gene product from Escherichia coli (1993), J. Biol. Chem., 268, 26041-26044.
[Saiki 1993c] Saiki, K.; Mogi, T.; Hori, H.; Tsubaki, M.; Anraku, Y. Identification of the functional domains in heme O synthase. Site-directed mutagenesis studies on the cyoE gene of the cytochrome bo operon in Escherichia coli (1993), J. Biol. Chem., 268, 26927-16934.
[Wang 2009] Wang, Z.; Wang, Y.; Hegg, E.L. Regulation of the heme A biosynthetic pathway: differential regulation of heme A synthase and heme O synthase in Saccharomyces cerevisiae (2009), J. Biol. Chem., 284, 839-847.
[Khalimonchuk 2012] Khalimonchuk, O.; Kim, H.; Watts, T.; Perez-Martinez, X.; Winge, D.R. Oligomerization of heme o synthase in cytochrome oxidase biogenesis is mediated by cytochrome oxidase assembly factor Coa2 (2012), J. Biol. Chem., 287, 26715-26726.
[Glerum 1994] Glerum, D.M.; Tzagoloff, A. Isolation of a human cDNA for heme A:farnesyltransferase by functional complementation of a yeast cox10 mutant (1994), Proc. Natl. Acad. Sci. USA, 91, 8452-8456.
[Malakhov 1996] Malakhov, M.; Wada, H.; Los, D.; Murata, N. The coxD gene for heme O synthase in Synechocystis (1996), Biochim. Biophys. Acta, 1273, 84-86 .
[Saiki 1994] Saiki, K.; Mogi, T.; Ishizuka, M.; Anraku, Y. An Escherichia coli cyoE gene homologue in thermophilic Bacillus PS3 encodes a thermotolerant heme O synthase (1994), FEBS Lett., 351, 385-388 .
[Svensson 1993] Svensson, B.; Luebben, M.; Hederstedt, L. Bacillus subtilis CtaA and CtaB function in haem A biosynthesis (1993), Mol. Microbiol., 10, 193-201 .
[Stevens 2017] Stevens, E.; Laabei, M.; Gardner, S.; Somerville, G.A.; Massey, R.C. Cytolytic toxin production by Staphylococcus aureus is dependent upon the activity of the protoheme IX farnesyltransferase (2017), Sci. Rep., 7, 13744 .